Reaction: m-xylene,ferredoxin:oxygen oxidoreductase (methyl-hydroxylating)
KEGG reaction R05443

Equation:
m-Xylene + Oxygen + 2 Reduced ferredoxin + 2 H+ <=> 3-Methylbenzyl alcohol + 2 Oxidized ferredoxin + H2O

Compounds:
H2O (C00001, H2O)
Oxygen (C00007, O2)
H+ (C00080, H)
Reduced ferredoxin (C00138)
Oxidized ferredoxin (C00139)
m-Xylene (C07208, C8H10)
3-Methylbenzyl alcohol (C07216, C8H10O)

Substrate-product pairs:
m-Xylene / 3-Methylbenzyl alcohol (RC00269)

Pathways:
Xylene degradation (map00622)
Metabolic pathways (map01100)
Microbial metabolism in diverse environments (map01120)
Degradation of aromatic compounds (map01220)

Modules:
Xylene degradation, xylene => methylbenzoate (M00537)

Enzymes:
toluene methyl-monooxygenase (EC 1.14.15.26)

Orthologs:
toluene methyl-monooxygenase (xylM, K15757)
toluene methyl-monooxygenase electron transfer component (xylA, K15758)

Comment:
xylene monooxygenase

Cross-references:
RHEA: 51603
